Caption: Mechanistic pathway for PGPR-mediated drought tolerance in plants.Main mechanisms of PGPR-mediated plant drought resistance.(1) PGPRs regulate the accumulation of abscisic acid (ABA), auxin (IAA), cytokinin (CK), and gibberellin (GA) in plant cells to activate signal transduction pathways.(2) PGPRs produce ACC deaminase to reduce ethylene (ET) content in roots, activating signal transduction pathways.(3) PGPRs produce exopolysaccharide (EPS) to form EPS biofilms, rhizosheath structures (RS), and small soil aggregates, helping plants to absorb water and nutrients under drought stress.(4) PGPRs produce volatile organic compounds (VOCs) under drought stress, activating plant drought response without direct plant contact.
Paper: Improving crop drought resistance with plant growth regulators and rhizobacteria: Mechanisms, applications, and perspectives. Hui Zhang, et al. Plant Commun. 2022 Jan 10;3(1):100228. PMC8760038, F1
Pathway figure: Improving crop drought resistance with plant growth regulators and rhizobacteria: Mechanisms, applications, and perspectives
